Reaction: S-Methyl-L-methionine <-> NH3 + 2-Oxobutyrate + Dimethyl sulfide (SABIO-RK)
MetaNetX Reaction: MNXR133356

Pichia pastoris: 1-aminocyclopropane-1-carboxylate synthase (EC 4.4.1.14). Source: S-methylmethionine is both a substrate and an inactivator of 1-aminocyclopropane-1-carboxylate synthase (PMID 14678788).
  - S-Methyl-L-methionine => NH3 + 2-Oxobutyrate + Dimethyl sulfide; rate law Michaelis-Menten; pH 8.5, 25 °C; kcat/Km(S-Methyl-L-methionine) 11 M^-1 s^-1, kcat 0.045 s^-1, concentration(S-Methyl-L-methionine) 0.001 to 0.032 M, Km(S-Methyl-L-methionine) 0.0041 M, concentration(unknown compound) 1e-06 M